Curated chemical-gene interactions, Comparative Toxicogenomics Database
Organism: organism not stated

Interactions in context:
- [MTHFR protein results in increased metabolism of the compound] which results in increased abundance of 5-methyltetrahydrofolate (PMID 30726997)
- MTHFR protein results in increased reduction of the compound (PMID 17387702)
- [Fluorodeoxyuridylate co-treated with the compound] binds to TYMS protein (PMID 15897250)

Effects on cell and tissue processes:
- [[Fluorodeoxyuridylate co-treated with the compound] binds to TYMS protein] which results in decreased positive regulation of cell population proliferation (PMID 15897250)

Compound: 5,10-methylenetetrahydrofolic acid (MeSH C013123)
